MNXR203232: reaction in the MetaNetX namespace

Reaction: 3,4-epoxy-1-cyclohexene (MNXM1410637) + H2O (WATER) = cyclohex-3-ene-1,2-diol (MNXM1411808)
Mass and charge balanced.
Compounds:
- 3,4-epoxy-1-cyclohexene (MNXM1410637; chebi:229725), C6H8O, charge 0, SMILES C1=CC2OC2CC1
- H2O (WATER; mnx:WATER), H2O, charge 0, SMILES [H]O[H]
- cyclohex-3-ene-1,2-diol (MNXM1411808; chebi:231715), C6H10O2, charge 0, SMILES OC1C=CCCC1O

The same reaction in each source database:
- Rhea 80799: 3,4-epoxy-1-cyclohexene + H2O = cyclohex-3-ene-1,2-diol
